Left side:
- 2'-N,N-dihydroxynocardicin C [2'-N,N-dihydroxynocardicin C(1−)]: CHEBI:231962; formula C23H25N4O10, charge -1; SMILES [NH3+][C@H](CCOc1ccc([C@H](C(=O)N[C@H]2CN([C@@H](C(=O)[O-])c3ccc(O)cc3)C2=O)N(O)O)cc1)C(=O)[O-]
Right side:
- nocardicin A [nocardicin A(2−)]: CHEBI:77658; formula C23H22N4O9, charge -2; SMILES [NH3+][C@H](CCOc1ccc(/C(=N/[O-])C(=O)N[C@H]2CN([C@@H](C(=O)[O-])c3ccc(O)cc3)C2=O)cc1)C(=O)[O-]
- H2O [water]: CHEBI:15377; formula H2O, charge 0; SMILES O
- H(+) [hydron]: CHEBI:15378; formula H, charge 1; SMILES [H+]
Reaction SMILES (left to right): [NH3+][C@H](CCOC1=CC=C([C@H](C(=O)N[C@H]2CN([C@@H](C(=O)[O-])C3=CC=C(O)C=C3)C2=O)N(O)O)C=C1)C(=O)[O-]>>[NH3+][C@H](CCOC1=CC=C(/C(=N/[O-])C(=O)N[C@H]2CN([C@@H](C(=O)[O-])C3=CC=C(O)C=C3)C2=O)C=C1)C(=O)[O-].[H]O[H].[H+]
Status: approved, chemically balanced.

Literature: PMID:15629944, PMID:12105888

These participants make up RHEA:82043: 2'-N,N-dihydroxynocardicin C = nocardicin A + H2O + H(+)
Cross-references: MetaCyc RXN-17842; KEGG R13425
Comment: RHEA:82043 part of RHEA:82031
